Organism: Homo sapiens

Steps (the source gives no order):

Step 1: NEIL3 recognizes and binds to spiroiminodihydantoin in telomeric DNA
Inputs: NEIL3 + Sp-Telomeric DNA:Shelterin
Outputs: NEIL3:Sp-Telomeric DNA:Shelterin
Location: nucleoplasm
NEIL3 recognizes telomeric DNA damage in the form of spiroiminodihydantoin, which is generated by oxidation of guanine (Zhou et al. 2013).
Where:
  Sp-Telomeric DNA:Shelterin = complex of Shelterin complex, POT1, Sp-Telomeric DNA, Nucleosome (H3.1t)
  Shelterin complex = complex of TINF2, ACD, TERF1 homodimer, POT1, 2 TERF2IP, TERF2 homodimer
  TERF1 homodimer = complex of 2 TERF1
  TERF2 homodimer = complex of 2 TERF2
  Sp-Telomeric DNA = complex of Sp-Telomeric G-strand, ligated C-strand Okazaki fragment
  Nucleosome (H3.1t) = complex of 2 HIST1H4 (H4C1), 2 Histone H2B, 2 HIST3H3 (H3-4), 2 Histone H2A
  Histone H2B = any of HIST1H2BK, HIST3H2BB, HIST1H2BA (H2BC1), HIST1H2BC (H2BC4), HIST1H2BD (H2BC5), HIST1H2BL, HIST1H2BN, HIST1H2BM, HIST1H2BB (H2BC3), HIST1H2BH (H2BC9), HIST1H2BO, HIST2H2BE, HIST1H2BJ, H2BFS (H2BC12L)
  Histone H2A = any of Histone H2A-Bbd (H2AB1), HIST1H2AB (H2AC4), HIST1H2AJ, HIST1H2AD (H2AC7), HIST1H2AC (H2AC6), HIST2H2AA3, HIST2H2AC, H2AFJ (H2AJ), H2AFV (H2AZ2), H2AFX (H2AX)
  NEIL3:Sp-Telomeric DNA:Shelterin = complex of NEIL3, Sp-Telomeric DNA:Shelterin
Leads on, in another pathway, to: NEIL3 cleaves spiroiminodihydantoin from damaged telomeric DNA

Step 2: OGG1 glycosylase mediated recognition and binding of an 8-oxoguanine opposite to a cytosine
Inputs: (8oxoG:Cyt)-dsDNA + OGG1
Outputs: OGG1:(8oxoG:Cyt)-dsDNA
Location: nucleoplasm
OGG1 is an N-glycosylase and DNA lyase that recognizes oxidative DNA damage in the form of 8-oxoguanine (8oxoG). 8oxoG forms at a high frequency in the DNA of aerobic organisms. As 8oxoG has a preference for mispairing with adenine, it is one of the underlying causes of G:C -> T:A transversions, the type of mutation frequently found in cancer (Aburatani et al. 1997, Rosenquist et al. 1997, Roldan-Arjona et al. 1997, Radicella et al. 1997, Bjoras et al. 1997, Bruner et al. 2000).
Where:
  OGG1:(8oxoG:Cyt)-dsDNA = complex of (8oxoG:Cyt)-dsDNA, OGG1
PMID: 9223305, 9207108, 10706276, 9187114, 9321410, 9223306
Leads on, in another pathway, to: Excision of 8-oxoguanine by OGG1 glycosylase

Step 3: NEIL3 recognizes and binds to 5-guanidinohydantoin (Gh) in telomeric DNA
Inputs: Gh-Telomeric DNA:Shelterin + NEIL3
Outputs: NEIL3:Gh-Telomeric DNA:Shelterin
Location: nucleoplasm
NEIL3, a DNA glycosylase of the NEIL family, recognizes and binds to damaged telomeric DNA containing 5-guanidinohydantoin (Gh). Binding of NEIL3 to telomeric DNA is facilitated by interaction of NEIL3 with TRF1, a component of the telomeric shelterin complex (Zhou et al. 2017).
Where:
  Gh-Telomeric DNA:Shelterin = complex of Shelterin complex, Gh-Telomeric DNA, POT1, Nucleosome (H3.1t)
  Gh-Telomeric DNA = complex of Gh-Telomeric G-strand, ligated C-strand Okazaki fragment
  NEIL3:Gh-Telomeric DNA:Shelterin = complex of Gh-Telomeric DNA:Shelterin, NEIL3
PMID: 28854357
Leads on, in another pathway, to: NEIL3 cleaves 5-guanidinohydantoin (Gh) from damaged telomeric DNA

Step 4: MPG glycosylase mediated recognition and binding of 3-methyladenine
Inputs: MPG + 3meA-dsDNA
Outputs: MPG:3meA-dsDNA
Location: nucleoplasm
MPG, a 3-methyladenine DNA glycosylase, recognizes alkylation damage of DNA in the form of 3-methyladenine (Samson et al. 1991, Vickers et al. 1993, O'Connor 1993, Lau et al. 1998).
Where:
  MPG:3meA-dsDNA = complex of MPG, 3meA-dsDNA
PMID: 1924375, 9790531, 8284199, 8475094
Follows, from another pathway: Monofunctional chemotherapeutic alkylating drugs produce 3-methyladenine in dsDNA
Leads on, in another pathway, to: Cleavage of 3-methyladenine by MPG glycosylase

Step 5: MPG glycosylase mediated recognition and binding of ethenoadenine
Inputs: MPG + EtAD-dsDNA
Outputs: MPG:EtAD-dsDNA
Location: nucleoplasm
MPG, a 3-methyladenine DNA glycosylase, recognizes alkylation damage of DNA in the form of 1,N6-ethenoadenine (Dosanjh et al. 1994, Saparbaev et al. 1995).
Where:
  MPG:EtAD-dsDNA = complex of MPG, EtAD-dsDNA
PMID: 8110764, 7479006
Leads on, in another pathway, to: Cleavage of ethenoadenine by MPG glycosylase

Step 6: MUTYH mediated recognition and binding of an adenine opposite to an 8-oxoguanine
Inputs: MYH + (8oxoG:Ade)-dsDNA
Outputs: MUTYH:(8oxoG:Ade)-dsDNA
Location: nucleoplasm
MUTYH (MYH), an adenine DNA glycosylase, was cloned as the human homolog of E.coli DNA repair gene mutY (Slupska et al. 1996). MUTYH recognizes adenines and 2-hydroxyadenines on the newly synthesized DNA strand mispaired with guanines or 8-oxoguanines on the template strand (Ohtsubo et al. 2000, Boldogh et al. 2001).
Where:
  MYH = any of MUTYH-3, MUTYH-6
  MUTYH:(8oxoG:Ade)-dsDNA = complex of MYH, (8oxoG:Ade)-dsDNA
PMID: 8682794, 11433026, 10684930
Leads on, in another pathway, to: Cleavage of adenine mispaired with 8-oxoguanine by MUTYH

Step 7: OGG1beta translocates to mitochondria
Inputs: OGG1-4 [cytosol]
Outputs: OGG1-4 [mitochondrial matrix]
OGG1 splicing isoform beta contains a mitochondrial targeting sequence at the N-terminus and lacks the C-terminal nuclear localization signal. OGG1beta localizes to mitochondria (Nishioka et al. 1999).
PMID: 10233168

Step 8: NEIL3 recognizes and binds to 5-guanidinohydantoin
Inputs: NEIL3 + Gh-DNA
Outputs: NEIL3:Gh-DNA
Location: nucleoplasm
NEIL3 recognizes and binds to oxidatively damaged guanine base in the form of 5-guanidinohydantoin (Gh), with a preference for single-strand DNA (ssDNA) over double-strand DNA (dsDNA) (Krokeide et al. 2013). NEIL3 also cleaves Gh in G4 quadruplex DNA formed by telomere sequences (Zhou et al. 2013).
Where:
  Gh-DNA = any of Gh-dsDNA, Gh-ssDNA
  NEIL3:Gh-DNA = complex of NEIL3, Gh-DNA
PMID: 23755964, 23926102
Leads on, in another pathway, to: NEIL3 cleaves 5-guanidinohydantoin

Step 9: MPG glycosylase mediated recognition and binding of hypoxanthine
Inputs: MPG + Hyp-dsDNA
Outputs: MPG:Hyp-dsDNA
Location: nucleoplasm
MPG, a 3-methyladenine DNA glycosylase, recognizes alkylation damage of DNA in the form of hypoxanthine (Saparbaev and Laval 1994).
Where:
  MPG:Hyp-dsDNA = complex of MPG, Hyp-dsDNA
PMID: 8016081
Leads on, in another pathway, to: Cleavage of hypoxanthine by MPG glycosylase

Step 10: NEIL3 recognizes and binds to spiroiminodihydantoin
Inputs: Sp-DNA + NEIL3
Outputs: NEIL3:Sp-DNA
Location: nucleoplasm
NEIL3 recognizes DNA damage in the form of guanine oxidized to spiroiminodihydantoin (Sp), with a preference for single-strand DNA (ssDNA) over double-strand DNA (dsDNA) (Liu et al. 2012, Krokeide et al. 2013).
Where:
  Sp-DNA = any of Sp-dsDNA, Sp-ssDNA
  NEIL3:Sp-DNA = complex of Sp-DNA, NEIL3
PMID: 23755964, 22569481
Leads on, in another pathway, to: NEIL3 cleaves spiroiminodihydantoin

Participating genes (36): ACD, H2AB1, H2AC14, H2AC18, H2AC20, H2AC4, H2AC6, H2AC7, H2AJ, H2AX, H2AZ2, H2BC1, H2BC11, H2BC12, H2BC12L, H2BC13, H2BC14, H2BC15, H2BC17, H2BC21, H2BC26, H2BC3, H2BC4, H2BC5, H2BC9, H3-4, H4C1, MPG, MUTYH, NEIL3, OGG1, POT1, TERF1, TERF2, TERF2IP, TINF2

Name of the pathway: Recognition and association of DNA glycosylase with site containing an affected purine
Reactome R-HSA-110330; GO: depurination (GO:0045007)

Part of: Depurination

The recognition and removal of an altered base by a DNA glycosylase is thought to involve the diffusion of the enzyme along the minor grove of the DNA molecule. The enzyme presumably compresses the backbone of the affected DNA strand at the site of damage. This compression is thought to result in an outward rotation of the damaged residue into a "pocket" of the enzyme that recognizes and cleaves the altered base from the backbone (Slupphaug et al. 1996, Parikh et al. 1998).
PMID: 8900285, 9724657